UDP-sugar (cpd12681) in ModelSEED biochemistry

Synonyms: UDP-monosaccharide

KEGG C05227

Formed in:
- UTP + beta-L-Aldose 1-phosphate <=> PPi + UDP-sugar (rxn14361, EC 2.7.7.64)
Consumed in:
- H2O + UDP-sugar <=> UMP + beta-L-Aldose 1-phosphate (rxn06548, EC 3.6.1.45)